phenylacetate degradation II (anaerobic)

Source: MetaCyc pathway diagram

Processes:
1. ATP + phenylacetate + coenzyme A => AMP + diphosphate + phenylacetyl-CoA
   catalysed by: phenylacetate-CoA ligase (anaerobic); PaaK (needs or is activated by Mg2+) (inhibited by Zn2+, Cu2+, fluoride, Ni2+); Phl
2. phenylacetyl-CoA + 2 a quinone + H2O => phenylglyoxylyl-CoA + 2 a quinol
   catalysed by: phenylacetyl-CoA dehydrogenase (phenylacetyl-CoA:acceptor oxidoreductase subunit α, phenylacetyl-CoA:acceptor oxidoreductase subunit γ, phenylacetyl-CoA:acceptor oxidoreductase subunit β) (needs or is activated by a [4Fe-4S] iron-sulfur cluster [membrane], Mo2+ [membrane]) (inhibited by hydrogen cyanide [membrane])
3. phenylglyoxylyl-CoA + H2O => phenylglyoxylate + coenzyme A + H+
4. A + coenzyme A + phenylglyoxylate + H+ <=> CO2 + benzoyl-CoA + A(H2)
   catalysed by: phenylglyoxylate:acceptor oxidoreductase

Identifier: PWY-1341
